One subsystem of Torres2019 - Contextualized P. pastoris GSMM under glucose growth and various oxygenation levels (BioModels MODEL1910040001), a genome-scale metabolic model of Komagataella pastoris: 8 reactions.

- 30.6 H2O + 0.336 L-Glutamine + 0.372 L-Glutamate + 39.873 ATP + 0.053 L-Methionine + 1.168 L-Serine + 0.495 L-Alanine + 0.407 L-Aspartate + 0.637 Glycine + 0.248 L-Asparagine + 0.336 L-Arginine + 0.124 L-Tryptophan + 0.389 L-Phenylalanine + 0.513 L-Lysine + 0.283 L-Tyrosine + 0.903 L-Threonine + 0.23 L-Cysteine + 0.726 L-Leucine + 0.177 L-Histidine + 0.867 L-Valine + 0.743 L-Proline + 0.265 L-Isoleucine => 39.873 H+ + 39.873 Phosphate + 39.873 ADP + fabAA in the cytosol. Fab protein, no gene assigned.
- 0.997 fabAA + 0.003 fabRNA + 2.84e-05 fabDNA => fab in the cytosol. total fab g/g fab, no gene assigned.
- 4.352 H2O + 7.46 ATP + 0.673 AMP + 0.728 UMP + 0.961 GMP + 0.782 CMP => 7.46 H+ + 7.46 Phosphate + 7.46 ADP + fabRNA in the cytosol. FAB RNA mmol/g, no gene assigned.
- 7.819 H2O + 11.077 ATP + 0.763 dAMP + 0.668 dTMP + 1.007 dCMP + 0.819 dGMP => 11.077 H+ + 11.077 Phosphate + 11.077 ADP + fabDNA in the cytosol. FAB DNA mmol/g, no gene assigned.
- 30.062 H2O + 0.44 L-Glutamine + 0.305 L-Glutamate + 39.172 ATP + 0.034 L-Methionine + 0.813 L-Serine + 0.508 L-Alanine + 0.44 L-Aspartate + 0.711 Glycine + 0.373 L-Asparagine + 0.305 L-Arginine + 0.102 L-Tryptophan + 0.508 L-Phenylalanine + 0.508 L-Lysine + 0.406 L-Tyrosine + 0.745 L-Threonine + 0.203 L-Cysteine + 0.576 L-Leucine + 0.203 L-Histidine + 0.88 L-Valine + 0.508 L-Proline + 0.542 L-Isoleucine => 39.172 H+ + 39.172 Phosphate + 39.172 ADP + rolAA in the cytosol. ROL protein, no gene assigned. Closed in the default model.
- 0.997 rolAA + 0.003 rolRNA + 2.84e-05 rolDNA => rol in the cytosol. total ROL g/g ROL (EC 4.1.2.53), no gene assigned. Closed in the default model.
- 4.342 H2O + 7.444 ATP + 0.977 AMP + 0.716 UMP + 0.808 GMP + 0.601 CMP => 7.444 H+ + 7.444 Phosphate + 7.444 ADP + rolRNA in the cytosol. ROL RNA mmol/g (EC 4.2.1.90), no gene assigned. Closed in the default model.
- 7.838 H2O + 11.104 ATP + 0.754 dAMP + 1.028 dTMP + 0.851 dCMP + 0.633 dGMP => 11.104 H+ + 11.104 Phosphate + 11.104 ADP + rolDNA in the cytosol. ROL DNA mmol/g, no gene assigned. Closed in the default model.

Subsystem: Recombinant protein production